IRC5 Scer in error-free translesion synthesis
GO-CAM causal activity model. Organism: Saccharomyces cerevisiae S288C.
Gene products: IRC5

Activities:
1. activity of IRC5 [mutant phenotype: PMID 30111537]
   is causally upstream of or within error-free translesion synthesis [mutant phenotype: PMID 30111537]